Possible Homo sapiens genes, matched automatically to the figure's text: NT5C2, SERPINB3, MFAP1, BRAP, EMP2

Caption: The number of genes involved in each pathway is shown as black circles beside them. The intermediate metabolites are colored in green. Green arrows indicate the movement of intermediary metabolites. In the case of aphid, the genes are postulated.
Paper: Serratia symbiotica from the Aphid Cinara cedri: A Missing Link from Facultative to Obligate Insect Endosymbiont. Araceli Lamelas, et al. PLoS Genet. 2011 Nov;7(11):e1002357. PMC3213167, F2
Pathway figure: Serratia symbiotica from the Aphid Cinara cedri: A Missing Link from Facultative to Obligate Insect Endosymbiont
